EC 2.5.1.19: 3-phosphoshikimate 1-carboxyvinyltransferase (BRENDA) (part 1 of 9)
Reaction: phosphoenolpyruvate + 3-phosphoshikimate = phosphate + 5-O-(1-carboxyvinyl)-3-phosphoshikimate
Class: Transferases > Transferring alkyl or aryl groups, other than methyl groups > Transferring alkyl or aryl groups, other than methyl groups (only sub-subclass identified to date)
Synonyms: 3-enolpyruvylshikimate 5-phosphate synthase, 3-enolpyruvylshikimic acid-5-phosphate synthetase, 3-phosphoshikimate 1-carboxyvinyl-transferase, 3-phosphoshikimate 1-carboxyvinyltransferase, 5'-enolpyruvylshikimate-3-phosphate synthase, 5-enol-pyruvylshikimate 3-phosphate synthase, 5-enolpyruvyl-3-phosphoshikimate synthase, 5-enolpyruvylshikimate 3-phosphate synthase, 5-enolpyruvylshikimate-3-phosphate synthase, 5-enolpyruvylshikimate-3-phosphate synthetase, 5-enolpyruvylshikimate-3-phosphoric acid synthase, 5-enolpyruvylshikimate-3phosphate synthase, 5-enolpyruvylshikimic acid-3-phosphate synthase, 5-enoylpyruvylshikimate 3-phosphate synthase, A1501 EPSPS, AroA, AroA(1398), AroA(A1501), CaEPSPS, cp4 epsps, DsaroA, Dunaliella salina 5-enolpyruvylshikimate-3-phosphate synthase, Dunaliella salina EPSP synthase, E. coli EPSPS, EcaroA, enolpyruvylshikimate 3-phosphate synthase, enolpyruvylshikimate phosphate synthase, enolpyruvylshikimate-3-phosphate synthase, EPSP synthase, EPSPS, G2 5-enolpyruvyl shikimate 3-phosphate synthase, G2 EPSPS, maize EPSP synthase, maize EPSPS, More, Mt EPSPS, Mycobacterium tuberculosis 5-enolpyruvylshikimate-3-phosphate synthase, StaroA, synthase, 5-enolpyruvoylshikimate 3-phosphate
BRENDA pathways: chorismate metabolism
KEGG pathways: Biosynthesis of secondary metabolites; Phenylalanine, tyrosine and tryptophan biosynthesis
MetaCyc pathways: chorismate biosynthesis from 3-dehydroquinate

Protein:
- Aspergillus nidulans, Escherichia coli, Neurospora crassa, Saccharomyces cerevisiae, Salmonella enterica subsp. enterica serovar Typhimurium, Neurospora crassa 74-OR23-1A, Klebsiella pneumoniae, Pisum sativum, Escherichia coli N5259, Trichormus variabilis, Petunia x hybrida, Sorghum bicolor, Capnoides sempervirens, Fagopyrum esculentum, Pseudomonas sp., no activity in mammals, Bacillus subtilis, Mycobacterium tuberculosis, Pseudomonas aeruginosa, Staphylococcus aureus, Pseudomonas stutzeri, Pseudomonas stutzeri A1501, Bacteria, Zea mays, Acinetobacter baumannii, Acinetobacter baumannii 307-0294, Alcanivorax sp., Alcanivorax sp. L27, Isoptericola variabilis, Arthrospira sp. Compere 86.79, Arthrospira sp. PCC 9223, Arthrospira sp. PCC 9438, Calothrix sp. PCC 7102, Cylindrospermum licheniforme, Cylindrospermum licheniforme ATCC 29412, Cylindrospermum majus PCC 7604, Desmonostoc muscorum, Desmonostoc muscorum PCC 7906, Fischerella muscicola, Fischerella muscicola PCC 73103, Fischerella thermalis, Fischerella thermalis PCC 7521, Gloeobacter violaceus, Gloeothece sp., Gloeothece sp. PCC 6909, Limnospira fusiformis, Limnospira fusiformis Hegewald 1976/83, Lyngbya sp., Lyngbya sp. PCC 7419, Nostoc sp. PCC 6719, Nostoc sp. PCC 7413, Oscillatoria sp. PCC 7515, Stanieria sp. PCC 7301, Synechococcus sp. PCC 6715, Synechocystis sp., Synechocystis sp. PCC 6701, Amaranthus hybridus, Amaranthus palmeri, Amaranthus spinosus, Amaranthus tuberculatus, Malus domestica, Eleusine indica, Pseudomonas nitroreducens, Pseudomonas nitroreducens FY43, Pseudomonas nitroreducens FY47, Acremonium sp., Strobilanthes cusia, Thermotoga maritima, Pantoea sp., uncultured soil bacterium, Oryza sativa [Coggins 1987, Lambert 1985, Gaertner 1972, Lewendon 1987, Huynh 1991, Steinrücken 1984a, Steinrücken 1984b, Powell 1992, Mousdale 1984, Alberg 1989, Ream 1988, Smart 1985, Smart 1987, Kishore 1988, Abdel-Meguid 1985, Forlani 1994, Majumder 1995, Shuttleworth 1996, Jakeman 1998, He 2001, Oliveira 2001, Eschenburg 2002, Baerson 2002, Oliveira 2003, He 2003]
- further papers [Borges 2006, Clark 2007, Kahrizi 2007, Vaithanomsat 2007a, Funke 2007, Liang 2008, Marques 2007, Vaithanomsat 2007b, Herouet-Guicheney 2009, Sutton 2016, Zhang 2014, Yi 2015, Forlani 2015, Wright 2016, Tian 2013, Yu 2015, Tan 2020, Liu 2018a, Yu 2019, Wang 2019, Matthews 2017, Liu 2018b, Yi 2018, Yang 2017b]
- K-12; Escherichia coli [Lewendon 1983, Huynh 1987, Huynh 1992]
- K-12; overproducing recombinant strain AB2829pKD501; Escherichia coli [Lewendon 1987]
- cv. Speg et Comes, aneuploid cell line ANS-1; Nicotiana sylvestris [Rubin 1984]
- cyanobacterium; Arthrospira platensis [Forlani 2001]
- ecotype Col-0; Arabidopsis thaliana [Yang 2017a]
- enzyme exists in 2 forms: one form is a monofunctional 59000 Da enzyme, the other form constitutes a single domain of the multifunctional 165000 Da arom protein; Euglena gracilis [Reinbothe 1994]
- formerly Aerobacter aerogenes, glyphosate sensitive and resistant strains; Klebsiella pneumoniae [Sost 1984]
- gene aroA; Escherichia coli, Salmonella enterica subsp. enterica serovar Typhimurium [Wang 2003]
- gene aroA, class II enzyme; Staphylococcus aureus [Priestman 2005b]
- goosegrass; Eleusine indica [Baerson 2002]
- isoenzymes I and II; Zea mays [Forlani 2002]
- lettuce; Lactuca sativa [Mousdale 1987]
- maize; Zea mays, plant [Mousdale 1987, Vande Berg 2008]
- mung bean; Vigna radiata [Koshiba 1979]
- overproducing recombinant strain AB2829pKD501; Escherichia coli [Duncan 1984, Gruys 1992]
- pea, cv. Onward; Pisum sativum [Mousdale 1987]
- selected from soil by its ability to grow in presence of the herbicide glyphosate; Bacteria, Bacteria ATX1398 [Vande Berg 2008]
- spinach; Spinacia oleracea [Mousdale 1987]
- transgenic Brassica napus x Brassica juncea outcrossing are examined; Brassica napus [Song 2009]
- var. Black Mexican Sweet, isoenzymes I and II; Zea mays [Forlani 1994]
- wheat, cv. Maris Dove; Triticum aestivum [Mousdale 1987]
- A0A0D6KU47; Tolypothrix sp. [Forlani 2015]
- A0A0P4UM05; Leptolyngbya boryana, Leptolyngbya boryana PCC 6306 [Forlani 2015]
- A0A139XBW5; Scytonema hofmannii, Scytonema hofmannii PCC 7110 [Forlani 2015]
- A0A142K486; Amaranthus viridis [Wright 2016]
- A0A142K487; Amaranthus retroflexus [Wright 2016]
- A0A142K488; Amaranthus blitoides [Wright 2016]
- A0A2K1XRJ2; Populus trichocarpa [Xie 2018]
- A2T9R8; Dunaliella salina, Dunaliella salina 435 [Yi 2007]
- A3TGI7; Janibacter sp. [Yi 2016]
- aroA (A1Z0H6) (G2); Pseudomonas fluorescens, Pseudomonas fluorescens G2 [Dun 2007]
- aroA (A4VLZ3); Pseudomonas stutzeri [Li 2009]
- aroA (A6TL04); Alkaliphilus metalliredigens [Xing 2014]
- aroA (A6WUV8); Brucella anthropi [Tian 2011]
- aroA (B2IYE4); Nostoc punctiforme [Forlani 2015]
- aroA (B4VHX1); Coleofasciculus chthonoplastes, Coleofasciculus chthonoplastes PCC 7420 [Forlani 2015]
- aroA (B8CWX4); Halothermothrix orenii, Halothermothrix orenii H 168 [Tian 2012a]
- aroA (C3MC80); Sinorhizobium fredii, Sinorhizobium fredii NGR234 [Wang 2014]
- aroA (C9EGX2); Rahnella aquatilis, Rahnella aquatilis GR20 [Peng 2012]
- aroA (D7RH58); Pseudomonas fluorescens [Zhou 2012]
- aroA (F5A7Q0) (class II enzyme); Bacillus cereus [Tian 2012b]
- aroA (K9TRT1); Oscillatoria sp. PCC 6304 [Forlani 2015]
- aroA (K9TRT1), aroA (K9VBD9); Oscillatoria sp. [Forlani 2015]
- aroA (K9TX81); Chroococcidiopsis thermalis, Chroococcidiopsis thermalis PCC 7203 [Forlani 2015]
- aroA (K9VBD9); Oscillatoria sp. PCC 7112 [Forlani 2015]
- aroA (P0A6D3); Escherichia coli [Stauffer 2001, Schonbrunn 2001, Mizyed 2003, Priestman 2005a, Priestman 2005c, Funke 2007, Haghani 2008, de Souza 2008, Healy-Fried 2007, Berti 2009, Funke 2009, Nasr Ramzi 2020]
- aroA (P0A6D3) (gene aroA); Escherichia coli [Eschenburg 2003]
- aroA (P9WPY5); Mycobacterium tuberculosis, Mycobacterium tuberculosis H37Rv [Marques 2008]
- aroA (Q31RQ5); Synechococcus elongatus PCC 7942 [Forlani 2015]
- aroA (Q31RQ5), aroA (Q5N2J9); Synechococcus elongatus [Forlani 2015]
- aroA (Q3MAV9); Nostoc sp. PCC 7937 [Forlani 2015]
- aroA (Q83E11); Coxiella burnetii, Coxiella burnetii RSA 493 [Light 2016]
- aroA (Q8YMB5); Nostoc sp. PCC 7120 [Forlani 2015]
- aroA (Q9KRB0); Vibrio cholerae serotype O1, Vibrio cholerae serotype O1 ATCC 39315 [Light 2016]
- aroA (Q9R4E4); Agrobacterium sp., Agrobacterium sp. CP4 [Funke 2007]
- aroA (Q9S400); Streptococcus pneumoniae [Du 2000]
- B1XM36, B4WHQ7; Synechococcus sp. [Forlani 2015]
- B4WHQ7; Synechococcus sp. PCC 7335 [Forlani 2015]
- EPSPS (Q1M157); Camptotheca acuminata [Gong 2006]
- H1WFI3; Arthrospira sp. PCC 8005 [Forlani 2015]
- H1WFI3 (variant Lonar; variant Orovilca); Arthrospira sp. [Forlani 2015]
- I4GHG6; Microcystis aeruginosa, Microcystis aeruginosa PCC 7941 [Forlani 2015]
- K9PSG5; Calothrix sp., Calothrix sp. PCC 7507 [Forlani 2015]
- K9QNN0, aroA (Q3MAV9), aroA (Q8YMB5); Nostoc sp. [Forlani 2015]
- K9RIB8; Rivularia sp. PCC 7116 [Forlani 2015]
- Q93VK6; Oryza sativa [Zhou 2006]

References:
[Coggins 1987] Coggins, J.R.; Duncan, K.; Anton, I.A.; Boocock, M.R.; Chaudhuri, S.; Lambert, J.M.; Lewendon, A.; Millar, G.; Mousdale, D.M.; Smith, D.D.S. The anatomy of a multifunctional enzyme (1987), Biochem. Soc. Trans., 15, 754-759.
[Lambert 1985] Lambert, J.M.; Boocock, M.R.; Coggins, J.R. The 3-dehydroquinate synthase activity of the pentafunctional arom enzyme complex of Neurospora crassa is Zn2+-dependent (1985), Biochem. J., 226, 817-829.
[Gaertner 1972] Gaertner, F.H. Purification of two multienzyme complexes in the aromatic-tryptophan pathway of Neurospora crassa (1972), Arch. Biochem. Biophys., 151, 277-284.
[Lewendon 1987] Lewendon, A.; Coggins, J.R. 3-Phosphoshikimate 1-carboxyvinyltransferase from Escherichia coli (1987), Methods Enzymol., 142, 342-348.
[Lewendon 1983] Lewendon, A.; Coggins, J.R. Purification of 5-enolpyruvylshikimate 3-phosphate synthase from Escherichia coli (1983), Biochem. J., 213, 187-191.
[Duncan 1984] Duncan, K.; Lewendon, A.; Coggins, J.R. The purification of 5-enolpyruvylshikimate 3-phosphate synthase from an overproducing strain of Escherichia coli (1984), FEBS Lett., 165, 121-127.
[Gruys 1992] Gruys, K.J.; Walker, M.C.; Sikorski, J.A. Substrate synergism and the steady-state kinetic reaction mechanism for EPSP synthase from Escherichia coli (1992), Biochemistry, 31, 5534-5544.
[Huynh 1987] Huynh, Q.K. Reaction of 5-enol-pyruvoylshikimate-3-phosphate synthase with diethyl pyrocarbonate: evidence for an essential histidine residue (1987), Arch. Biochem. Biophys., 258, 233-239.
[Huynh 1992] Huynh, Q.K. Inactivation of 5-enolpyruvylshikimate 3-phosphate synthase by its substrate analogue pyruvate in the presence of sodium cyanoborohydride (1992), Biochem. Biophys. Res. Commun., 185, 317-322.
[Huynh 1991] Huynh, Q.K. 5-Enolpyruvylshikimate-3-phosphate synthase from Escherichia coli--the substrate analogue bromopyruvate inactivates the enzyme by modifying Cys-408 and Lys-411 (1991), Arch. Biochem. Biophys., 284, 407-412.
[Sost 1984] Sost, D.; Chulz, A.; Amrhein, N. Characterizaation of a glyphosphate-insensitive 5-enolpyruvylshikimic acid-3-phosphate synthase (1984), FEBS Lett., 173, 238-242.
[Steinrücken 1984a] Steinrücken, H.C.; Amrhein, N. 5-Enolpyruvylshikimate-3-phosphate synthase of Klebsiella pneumoniae. 1. Purification and properties (1984), Eur. J. Biochem., 143, 341-349.
[Steinrücken 1984b] Steinrücken, H.C.; Amrhein, N. 5-Enolpyruvylshikimate-3-phosphate synthase of Klebsiella pneumoniae 2. Inhibition by glyphosate [N-(phosphonomethyl)glycine] (1984), Eur. J. Biochem., 143, 351-357.
[Powell 1992] Powell, H.A.; Kerby, N.W.; Rowell, P.; Mousdale, D.M.; Coggins, J.R. Purification and properties of a glyphosphat-tolerant 5-enolpyruvylshikimate 3-phosphate synthase from the cyanobacterium Anabaena variabilis (1992), Planta, 188, 484-490.
[Mousdale 1984] Mousdale, D.M.; Coggins, J.R. Purification and properties of 5-enolpyruvylshikimate 3-phosphate synthase from sedlings of Pisum sativum L. (1984), Planta, 160, 78-83.
[Mousdale 1987] Mousdale, D.M.; Coggins, J.R. 3-phosphoshikimate 1-carboxyvinyltransferase from Pisum sativum (1987), Methods Enzymol., 142, 348-354.
[Alberg 1989] Alberg, D.G.; Bartlett, P.A. Potent inhibition of 5-enolpyruvylshikimate-3-phosphate synthase by a reaction intermediate analogue (1989), J. Am. Chem. Soc., 111, 2337-2338.
[Ream 1988] Ream, J.E.; Steinrücken, H.C.; Porter, C.A.; Sikorski, J.A. Purificatioin and properties of 5-enolpyruvylshikimate-3-phosphate synthase from dark-grown seedlings of Sorghum bicolor (1988), Plant Physiol., 87, 232-238.
[Rubin 1984] Rubin, J.L.; Gaines, C.G.; Jensen, R.A. Glyphosphate inhibition of 5-enolpyruvylshikimate 3-phosphate synthase from suspension-cultured cells of Nicotiana silvestris (1984), Plant Physiol., 75, 839-845.
[Smart 1985] Smart, C.C.; Johänning, D.; Müller, G.; Amrhein, N. Selective overproduction of 5-enol-pyruvylshikimic acid 3-phosphate synthase in a plant cell culture which tolerates high doses of the herbicide glyphosate (1985), J. Biol. Chem., 260, 16338-16346.
[Smart 1987] Smart, C.C.; Steinrücken, H.C. Overproduction of 5-enolpryruvylshikimate 3-phosphate synthase in glyphosate-tolerant plant cell cultures (1987), Plant Biol., 3, 119-133.
[Kishore 1988] Kishore, G.M.; Shah, D.M. Amino acid biosynthesis inhibitors as herbicides (1988), Annu. Rev. Biochem., 57, 627-663.
[Abdel-Meguid 1985] Abdel-Meguid, S.S.; Smith, W.W.; Bild, G.S. Crystallization of 5-enolpyruvylshikimate 3-phosphate synthase from Escherichia coli (1985), J. Mol. Biol., 186, 673.
[Koshiba 1979] Koshiba, T. Organization of enzymes in the shikimate pathway of Phaseolus mungo seedlings (1979), Plant Cell Physiol., 20, 667-670.
[Reinbothe 1994] Reinbothe, C.; Ortel, B.; Parthier, B.; Reinbothe, S. Cytosolic and plastid forms of 5-enolpyruvylshikimate-3-phosphate synthase in Euglena gracilis are differentially expressed during light-induced chloroplast development (1994), Mol. Gen. Genet., 245, 616-622.
[Forlani 1994] Forlani, G.; Parisi, B.; Nielsen, E. 5-enol-Pyruvyl-shikimate-3-phosphate synthase from Zea Mays cultured cells. Purification and properties (1994), Plant Physiol., 105, 1107-1114.
[Majumder 1995] Majumder, K.; Selvapandiyan, A.; Fattah, F.A.; Arora, N.; Ahmad, S.; Bhatnagar, R.K. 5-Enolpyruvylshikimate-3-phosphate synthase of Bacillus subtilis is an allosteric enzyme. Analysis of Arg24 -> Asp, Pro105 -> Ser and His385 -> Lys mutations suggests a hidden phosphoenolpyruvate-binding site (1995), Eur. J. Biochem., 229, 99-106.
[Shuttleworth 1996] Shuttleworth, W.A.; Evans, J.N.S. The H385N mutant of 5-enolpyruvylshikimate-3-phosphate synthase: kinetics, fluorescence, and nuclear magnetic resonance studies (1996), Arch. Biochem. Biophys., 334, 37-42.
[Jakeman 1998] Jakeman, D.L.; Mitchell, D.J.; Shuttleworth, W.A.; Evans, J.N. On the mechanism of 5-enolpyruvylshikimate-3-phosphate synthase (1998), Biochemistry, 37, 12012-12019.
[Du 2000] Du, W.; Wallis, N.G.; Mazzulla, M.J.; Chalker, A.F.; Zhang, L.; Liu, W.S.; Kallender, H.; Payne, D.J. Characterization of Streptococcus pneumoniae 5-enolpyruvylshikimate 3-phosphate synthase and its activation by univalent cations (2000), Eur. J. Biochem., 267, 222-227.
[He 2001] He, M.; Yang, Z.Y.; Nie, Y.F.; Wang, J.; Xu, P. A new type of class I bacterial 5-enopyruvylshikimate-3-phosphate synthase mutants with enhanced tolerance to glyphosate (2001), Biochim. Biophys. Acta, 1568, 1-6.
[Forlani 2001] Forlani, G.; Campani, A. A dimeric 5-enol-pyruvyl-shikimate-3-phosphate synthase from the cyanobacterium Spirulina platensis (2001), New Phytol., 151, 443-450.
[Oliveira 2001] Oliveira, J.S.; Pinto, C.A.; Basso, L.A.; Santos, D.S. Cloning and Overexpression in Soluble Form of Functional Shikimate Kinase and 5-Enolpyruvylshikimate 3-Phosphate Synthase Enzymes from Mycobacterium tuberculosis (2001), Protein Expr. Purif., 22, 430-435.
[Stauffer 2001] Stauffer, M.E.; Young, J.K.; Evans, J.N.S. Shikimate-3-phosphate binds to the isolated N-terminal domain of 5-enolpyruvylshikimate-3-phosphate synthase (2001), Biochemistry, 40, 3951-3957.
[Schonbrunn 2001] Schonbrunn, E.; Eschenburg, S.; Shuttleworth, W.A.; Schloss, J.V.; Amrhein, N.; Evans, J.N.S.; Kabsch, W. Interaction of the herbicide glyphosate with its target enzyme 5-enolpyruvylshikimate 3-phosphate synthase in atomic detail (2001), Proc. Natl. Acad. Sci. USA, 98, 1376-1380.
[Forlani 2002] Forlani, G. Differential expression of 5-enol-pyruvyl-shikimate-3-phosphate synthase isoforms in elicitor-treated, cultured maize cells (2002), Funct. Plant Biol., 29, 1483-1490.
[Eschenburg 2002] Eschenburg, S.; Healy, M.L.; Priestman, M.A.; Lushington, G.H.; Schonbrunn, E. How the mutation glycine96 to alanine confers glyphosate insensitivity to 5-enolpyruvyl shikimate-3-phosphate synthase from Escherichia coli (2002), Planta, 216, 129-135.
[Baerson 2002] Baerson, S.R.; Rodriguez, D.J.; Tran, M.; Feng, Y.; Biest, N.A.; Dill, G.M. Glyphosate-resistant goosegrass. Identification of a mutation in the target enzyme 5-enolpyruvylshikimate-3-phosphate synthase (2002), Plant Physiol., 129, 1265-1275.
[Mizyed 2003] Mizyed, S.; Wright, J.E.; Byczynski, B.; Berti, P.J. Identification of the catalytic residues of AroA (Enolpyruvylshikimate 3-phosphate synthase) using partitioning analysis (2003), Biochemistry, 42, 6986-6995.
[Oliveira 2003] Oliveira, J.S.; Mendes, M.A.; Palma, M.S.; Basso, L.A.; Santos, D.S. One-step purification of 5-enolpyruvylshikimate-3-phosphate synthase enzyme from Mycobacterium tuberculosis (2003), Protein Expr. Purif., 28, 287-292.
[Priestman 2005a] Priestman, M.A.; Healy, M.L.; Becker, A.; Alberg, D.G.; Bartlett, P.A.; Lushington, G.H.; Schonbrunn, E. Interaction of phosphonate analogues of the tetrahedral reaction intermediate with 5-enolpyruvylshikimate-3-phosphate synthase in atomic detail (2005), Biochemistry, 44, 3241-3248.
[He 2003] He, M.; Nie, Y.F.; Xu, P. A T42M substitution in bacterial 5-enolpyruvylshikimate-3-phosphate synthase (EPSPS) generates enzymes with increased resistance to glyphosate (2003), Biosci. Biotechnol. Biochem., 67, 1405-1409.
[Priestman 2005b] Priestman, M.A.; Funke, T.; Singh, I.M.; Crupper, S.S.; Schonbrunn, E. 5-Enolpyruvylshikimate-3-phosphate synthase from Staphylococcus aureus is insensitive to glyphosate (2005), FEBS Lett., 579, 728-732.
[Eschenburg 2003] Eschenburg, S.; Kabsch, W.; Healy, M.L.; Schonbrunn, E. A new view of the mechanisms of UDP-N-acetylglucosamine enolpyruvyl transferase (MurA) and 5-enolpyruvylshikimate-3-phosphate synthase (AroA) derived from X-ray structures of their tetrahedral reaction intermediate states (2003), J. Biol. Chem., 278, 49215-49222.
[Wang 2003] Wang, H.Y.; Li, Y.F.; Xie, L.X.; Xu, P. Expression of a bacterial aroA mutant, aroA-M1, encoding 5-enolpyruvylshikimate-3-phosphate synthase for the production of glyphosate-resistant tobacco plants (2003), J. Plant Res., 116, 455-460.
[Borges 2006] Borges, J.C.; Pereira, J.H.; Vasconcelos, I.B.; dos Santos, G.C.; Olivieri, J.R.; Ramos, C.H.; Palma, M.S.; Basso, L.A.; Santos, D.S.; de Azevedo, W.F. Phosphate closes the solution structure of the 5-enolpyruvylshikimate-3-phosphate synthase (EPSPS) from Mycobacterium tuberculosis (2006), Arch. Biochem. Biophys., 452, 156-164.
[Clark 2007] Clark, M.E.; Berti, P.J. Enolpyruvyl activation by enolpyruvylshikimate-3-phosphate synthase (2007), Biochemistry, 46, 1933-1940.
[Gong 2006] Gong, Y.; Liao, Z.; Chen, M.; Guo, B.; Jin, H.; Sun, X.; Tang, K. Characterization of 5-enolpyruvylshikimate 3-phosphate synthase gene from Camptotheca acuminata (2006), Biol. Plant., 50, 542-550.
[Priestman 2005c] Priestman, M.A.; Healy, M.L.; Funke, T.; Becker, A.; Schoenbrunn, E. Molecular basis for the glyphosate-insensitivity of the reaction of 5-enolpyruvylshikimate 3-phosphate synthase with shikimate (2005), FEBS Lett., 579, 5773-5780.
[Yi 2007] Yi, Y.; Qiao, D.; Bai, L.; Xu, H.; Li, Y.; Wang, X.; Cao, Y. Cloning, expression, and functional characterization of the Dunaliella salina 5-enolpyruvylshikimate-3-phosphate synthase gene in Escherichia coli (2007), J. Microbiol., 45, 153-157.
[Kahrizi 2007] Kahrizi, D.; Salmanian, A.H.; Afshari, A.; Moieni, A.; Mousavi, A. Simultaneous substitution of Gly96 to Ala and Ala183 to Thr in 5-enolpyruvylshikimate-3-phosphate synthase gene of E. coli (k12) and transformation of rapeseed (Brassica napus L.) in order to make tolerance to glyphosate (2007), Plant Cell Rep., 26, 95-104.
[Zhou 2006] Zhou, M.; Xu, H.; Wei, X.; Ye, Z.; Wei, L.; Gong, W.; Wang, Y.; Zhu, Z. Identification of a glyphosate-resistant mutant of rice 5-enolpyruvylshikimate 3-phosphate synthase using a directed evolution strategy (2006), Plant Physiol., 140, 184-195.
[Vaithanomsat 2007a] Vaithanomsat, P.; Brown, K.A. Isolation and mutation of recombinant EPSP synthase from pathogenic bacteria Pseudomonas aeruginosa (2007), Proc. Biochem., 42, 592-598.
[Dun 2007] Dun, B.Q.; Wang, X.J.; Lu, W.; Zhao, Z.L.; Hou, S.N.; Zhang, B.M.; Li, G.Y.; Evans, T.C.; Xu, M.Q.; Lin, M. Reconstitution of glyphosate resistance from a split 5-enolpyruvyl shikimate 3-phosphate synthase gene in Escherichia coli and transgenic tobacco (2007), Appl. Environ. Microbiol., 73, 7997-8000.
[Funke 2007] Funke, T.; Healy-Fried, M.L.; Han, H.; Alberg, D.G.; Bartlett, P.A.; Schoenbrunn, E. Differential inhibition of class I and class II 5-enolpyruvylshikimate 3-phosphate synthases by tetrahedral reaction intermediate analogues (2007), Biochemistry, 46, 13344-13351.
[Marques 2008] Marques, M.R.; Vaso, A.; Neto, J.R.; Fossey, M.A.; Oliveira, J.S.; Basso, L.A.; dos Santos, D.S.; de Azevedo Junior, W.F.; Palma, M.S. Dynamics of glyphosate-induced conformational changes of Mycobacterium tuberculosis 5-enolpyruvylshikimate-3-phosphate synthase (EC 2.5.1.19) determined by hydrogen-deuterium exchange and electrospray mass spectrometry (2008), Biochemistry, 47, 7509-7522.
[Haghani 2008] Haghani, K.; Salmanian, A.H.; Ranjbar, B.; Zakikhan-Alang, K.; Khajeh, K. Comparative studies of wild type Escherichia coli 5-enolpyruvylshikimate 3-phosphate synthase with three glyphosate-insensitive mutated forms: activity, stability and structural characterization (2008), Biochim. Biophys. Acta, 1784, 1167-1175.
[de Souza 2008] de Souza, A.X.; SantAnna, C.M. 5-Enolpyruvylshikimate-3-phosphate synthase: determination of the protonation state of active site residues by the semiempirical method (2008), Bioorg. Chem., 36, 113-120.
[Liang 2008] Liang, A.; Sha, J.; Lu, W.; Chen, M.; Li, L.; Jin, D.; Yan, Y.; Wang, J.; Ping, S.; Zhang, W.; Wang, Y.; Lin, M. A single residue mutation of 5-enoylpyruvylshikimate 3-phosphate synthase in Pseudomonas stutzeri enhances resistance to the herbicide glyphosate (2008), Biotechnol. Lett., 30, 1397-1401.
[Marques 2007] Marques, M.R.; Pereira, J.H.; Oliveira, J.S.; Basso, L.A.; de Azevedo, W.F.; Santos, D.S.; Palma, M.S. The inhibition of 5-enolpyruvylshikimate 3-phosphate synthase as a model for development of novel antimicrobials (2007), Curr. Drug Targets, 8, 445-457.
[Healy-Fried 2007] Healy-Fried, M.L.; Funke, T.; Priestman, M.A.; Han, H.; Schoenbrunn, E. Structural basis of glyphosate tolerance resulting from mutations of Pro101 in Escherichia coli 5-enolpyruvylshikimate 3-phosphate synthase (2007), J. Biol. Chem., 282, 32949-32955.
[Vande Berg 2008] Vande Berg, B.J.; Hammer, P.E.; Chun, B.L.; Schouten, L.C.; Carr, B.; Guo, R.; Peters, C.; Hinson, T.K.; Beilinson, V.; Shekita, A.; Deter, R.; Chen, Z.; Samoylov, V.; Bryant, C.T.; Stauffer, M.E.; Eberle, T.; Moellenbeck, D.J.; Carozzi, N.B.; Koziel, M.G.; Duck, N.B. Characterization and plant expression of a glyphosate-tolerant enolpyruvylshikimate phosphate synthase (2008), Pest Manag. Sci., 64, 340-345.
[Vaithanomsat 2007b] Vaithanomsat, P.; Brown, K.A. Isolation and mutation of recombinant EPSP synthase from pathogenic bacteria Pseudomonas aeruginosa (2007), Process Biochem., 42, 592-598.
[Berti 2009] Berti, P.J.; Chindemi, P. Catalytic residues and an electrostatic sandwich that promote enolpyruvyl shikimate 3-phosphate synthase (AroA) catalysis (2009), Biochemistry, 48, 3699-3707.
[Song 2009] Song, X.; Munns, K.; Qiang, S.; Blackshaw, R.; Sharma, R. Detection and quantification of 5 enolpyruvylshikimate-3-phosphate synthase (cp4 epsps) upon Brassica napus x Brassica juncea outcrossing using real-time PCR (2009), Eur. Food Res. Technol., 228, 939-944.
[Funke 2009] Funke, T.; Yang, Y.; Han, H.; Healy-Fried, M.; Olesen, S.; Becker, A.; Schoenbrunn, E. Structural basis of glyphosate resistance resulting from the double mutation Thr97 Ile and Pro101 Ser in 5-enolpyruvylshikimate-3-phosphate synthase from Escherichia coli (2009), J. Biol. Chem., 284, 9854-9860.
[Li 2009] Li, L.; Lu, W.; Han, Y.; Ping, S.; Zhang, W.; Chen, M.; Zhao, Z.; Yan, Y.; Jiang, Y.; Lin, M. A novel RPMXR motif among class II 5-enolpyruvylshikimate-3-phosphate synthases is required for enzymatic activity and glyphosate resistance (2009), J. Biotechnol., 144, 330-336.
[Herouet-Guicheney 2009] Herouet-Guicheney, C.; Rouquie, D.; Freyssinet, M.; Currier, T.; Martone, A.; Zhou, J.; Bates, E.E.; Ferullo, J.M.; Hendrickx, K.; Rouan, D. Safety evaluation of the double mutant 5-enol pyruvylshikimate-3-phosphate synthase (2mEPSPS) from maize that confers tolerance to glyphosate herbicide in transgenic plants (2009), Regul. Toxicol. Pharmacol., 54, 143-153.
[Tian 2011] Tian, Y.S.; Xu, J.; Xiong, A.S.; Zhao, W.; Fu, X.Y.; Peng, R.H.; Yao, Q.H. Improvement of glyphosate resistance through concurrent mutations in three amino acids of the Ochrobactrum 5-enopyruvylshikimate-3-phosphate synthase (2011), Appl. Environ. Microbiol., 77, 8409-8414.
[Tian 2012a] Tian, Y.S.; Xu, J.; Xiong, A.S.; Zhao, W.; Gao, F.; Fu, X.Y.; Peng, R.H.; Yao, Q.H. Functional characterization of Class II 5-enopyruvylshikimate-3-phosphate synthase from Halothermothrix orenii H168 in Escherichia coli and transgenic Arabidopsis (2012), Appl. Microbiol. Biotechnol., 93, 241-250.
[Zhou 2012] Zhou, C.; Tian, Y.; Xu, Z.; Zhao, W.; Chen, C.; Bao, W.; Bian, L.; Cai, R.; Wu, A. Identification of a new gene encoding 5-enolpyruvylshikimate-3-phosphate synthase using genomic library construction strategy (2012), Mol. Biol. Rep., 39, 10939-47.
[Peng 2012] Peng, R.H.; Tian, Y.S.; Xiong, A.S.; Zhao, W.; Fu, X.Y.; Han, H.J.; Chen, C.; Jin, X.F.; Yao, Q.H. A novel 5-enolpyruvylshikimate-3-phosphate synthase from Rahnella aquatilis with significantly reduced glyphosate sensitivity (2012), PLoS ONE, 7, e39579.
[Tian 2012b] Tian, Y.; Xu, J.; Han, J.; Zhao, W.; Fu, X.; Peng, R.; Yao, Q. Complementary screening, identification and application of a novel class II 5-enopyruvylshikimate-3-phosphate synthase from Bacillus cereus (2012), World J. Microbiol. Biotechnol., 29, 549-557.
[Sutton 2016] Sutton, K.A.; Breen, J.; Russo, T.A.; Schultz, L.W.; Umland, T.C. Crystal structure of 5-enolpyruvylshikimate-3-phosphate (EPSP) synthase from the ESKAPE pathogen Acinetobacter baumannii (2016), Acta Crystallogr. Sect. F, 72, 179-187.
[Zhang 2014] Zhang, Y.; Yi, L.; Lin, Y.; Zhang, L.; Shao, Z.; Liu, Z. Characterization and site-directed mutagenesis of a novel class II 5-enopyruvylshikimate-3-phosphate (EPSP) synthase from the deep-sea bacterium Alcanivorax sp. L27 (2014), Enzyme Microb. Technol., 63, 64-70.
[Xing 2014] Xing, X.J.; Tian, Y.S.; Peng, R.H.; Xu, J.; Zhao, W.; Yao, Q.H.; Sun, S. Functional characterization of 5-enopyruvylshikimate-3-phosphate synthase from Alkaliphilus metalliredigens in transgenic Arabidopsis (2014), J. Microbiol. Biotechnol., 24, 1421-1426.
[Yi 2015] Yi, S.; Wu, G.; Lin, Y.; Hu, N.; Liu, Z. Characterization of a new type of glyphosate-tolerant 5-enolpyruvyl shikimate-3-phosphate synthase from Isoptericola variabilis (2015), J. Mol. Catal. B, 111, 1-8.
[Forlani 2015] Forlani, G.; Bertazzini, M.; Barillaro, D.; Rippka, R. Divergent properties and phylogeny of cyanobacterial 5-enol-pyruvyl-shikimate-3-phosphate synthases: evidence for horizontal gene transfer in the Nostocales (2015), New Phytol., 205, 160-171.
[Wright 2016] Wright, A.A.; Molin, W.T.; Nandula, V.K. Distinguishing between weedy Amaranthus species based on intron one sequences from the 5-enolpyruvylshikimate-3-phosphate synthase (EPSPS) gene (2016), Pest Manag. Sci., 72, 2347-2354.
[Tian 2013] Tian, Y.S.; Xu, J.; Peng, R.H.; Xiong, A.S.; Xu, H.; Zhao, W.; Fu, X.Y.; Han, H.J.; Yao, Q.H. Mutation by DNA shuffling of 5-enolpyruvylshikimate-3-phosphate synthase from Malus domestica for improved glyphosate resistance (2013), Plant Biotechnol. J., 11, 829-838.
[Yu 2015] Yu, Q.; Jalaludin, A.; Han, H.; Chen, M.; Sammons, R.D.; Powles, S.B. Evolution of a double amino acid substitution in the 5-enolpyruvylshikimate-3-phosphate synthase in Eleusine indica conferring high-level glyphosate resistance (2015), Plant Physiol., 167, 1440-1447.
[Yi 2016] Yi, S.Y.; Cui, Y.; Zhao, Y.; Liu, Z.D.; Lin, Y.J.; Zhou, F. A novel naturally occurring class I 5-enolpyruvylshikimate-3-phosphate synthase from Janibacter sp. confers high glyphosate tolerance to rice (2016), Sci. Rep., 6, 19104.
[Wang 2014] Wang, L.; Peng, R.; Tian, Y.; Han, J.; Zhao, W.; Wang, B.; Liu, M.; Yao, Q. Characterization of a class II 5-enopyruvylshikimate-3-phosphate synthase with high tolerance to glyphosate from Sinorhizobium fredii (2014), World J. Microbiol. Biotechnol., 30, 2967-2973.
[Tan 2020] Tan, X.L.; Othman, R.Y.; Teo, C.H. Isolation and functional characterization of 5-enolpyruvylshikimate 3-phosphate synthase gene from glyphosate-tolerant Pseudomonas nitroreducens strains FY43 and FY47 (2020), 3 Biotech, 10, 183 .
[Light 2016] Light, S.H.; Krishna, S.N.; Minasov, G.; Anderson, W.F. An unusual cation-binding site and distinct domain-domain interactions distinguish class II enolpyruvylshikimate-3-phosphate synthases (2016), Biochemistry, 55, 1239-1245 .
[Liu 2018a] Liu, F.; Cao, Y. Expression of the 5-enoylpyruvylshikimate-3-phosphate synthase domain from the Acremonium sp. aroM complex enhances resistance to glyphosate (2018), Biotechnol. Lett., 40, 855-864 .
[Yu 2019] Yu, J.; Zhang, Y.; Ning, S.; Ye, Q.; Tan, H.; Chen, R.; Bu, Q.; Zhang, R.; Gong, P.; Ma, X.; Zhang, L.; Wei, D. Molecular cloning and metabolomic characterization of the 5-enolpyruvylshikimate-3-phosphate synthase gene from Baphicacanthus cusia (2019), BMC Plant Biol., 19, 485 .
[Wang 2019] Wang, L.; Peng, R.; Tian, Y.; Gao, J.; Wang, B.; Yao, Q. A thermostable 5-enolpyruvylshikimate-3-phosphate synthase from Thermotoga maritima enhances glyphosate tolerance in Escherichia coli and transgenic Arabidopsis (2019), Extremophiles, 23, 659-667 .
[Matthews 2017] Matthews, B.A.; Launis, K.L.; Bauman, P.A.; Juba, N.C. Double-mutated 5-enol pyruvylshikimate-3-phosphate synthase protein expressed in MZHG0JG corn (Zea mays L.) has no impact on toxicological safety and nutritional composition (2017), J. Agric. Food Chem., 65, 8459-8465 .
[Liu 2018b] Liu, F.; Cao, Y.P. Improvement of glyphosate resistance through concurrent mutations in three amino acids of the Pantoea sp. 5-enolpyruvylshikimate-3-phosphate synthase (2018), J. Microbiol. Biotechnol., 28, 1384-1390 .
[Xie 2018] Xie, M.; Muchero, W.; Bryan, A.C.; Yee, K.; Guo, H.B.; Zhang, J.; Tschaplinski, T.J.; Singan, V.R.; Lindquist, E.; Payyavula, R.S.; Barros-Rios, J.; Dixon, R.; Engle, N.; Sykes, R.W.; Davis, M.; Jawdy, S.S.; Gunter, L.E.; Thompson, O.; DiFazio, S.P.; Evans, L.M.; Winkeler, K.; Collins, C.; Schmutz, J.; Guo, H. A 5-enolpyruvylshikimate 3-phosphate synthase functions as a transcriptional repressor in Populus (2018), Plant Cell, 30, 1645-1660 .
[Nasr Ramzi 2020] Nasr Ramzi, S.; Sohani, M.; Shirzadian-Khorramabad, R.; Asghari, J.; Amininasab, M. Enhancement of glyphosate tolerance in rice (Oryza sativa L.) through mutation induction in EPSPS (5-enolpyruvylshikimate-3-phosphate synthase) (2020), Plant Gene, 22, 100225 .
[Yi 2018] Yi, D.; Ma, L.; Lin, M.; Li, C. Development of glyphosate-resistant alfalfa (Medicago sativa L.) upon transformation with the GR79Ms gene encoding 5-enolpyruvylshikimate-3-phosphate synthase (2018), Planta, 248, 211-219 .
[Yang 2017a] Yang, X.; Beres, Z.T.; Jin, L.; Parrish, J.T.; Zhao, W.; Mackey, D.; Snow, A.A. Effects of over-expressing a native gene encoding 5-enolpyruvylshikimate-3-phosphate synthase (EPSPS) on glyphosate resistance in Arabidopsis thaliana (2017), PLoS ONE, 12, e0175820 .
[Yang 2017b] Yang, X.; Li, L.; Jiang, X.; Wang, W.; Cai, X.; Su, J.; Wang, F.; Lu, B.R. Genetically engineered rice endogenous 5-enolpyruvoylshikimate-3-phosphate synthase (epsps) transgene alters phenology and fitness of crop-wild hybrid offspring (2017), Sci. Rep., 7, 6834 .